# hsa-miR-6870-3p

Organism: Mus musculus
Source: miRTarBase
Content: experimentally tested microRNA to target interactions; genes are those of the organism named

Weak evidence from HITS-CLIP聽, PMID 24038734 (1):
Samd4
